Organism: Homo sapiens

Regulation collected from pathway and interaction resources:
1. FOXP3 (Forkhead box protein P3) regulates transcription of [this gene product] [HTRIdb; PMID 20554955]
2. HIF1A (Hypoxia-inducible factor 1-alpha) regulates transcription of [this gene product] [HTRIdb; PMID 19828020]

Intercellular roles and location: intracellular, plasma membrane, receptor, transmembrane

Target: SLC30A10
Identifier: Q6XR72
Protein name: Calcium/manganese antiporter SLC30A10